Organism: Homo sapiens

Regulation collected from pathway and interaction resources:
1. CSNK2A1 (Casein kinase II subunit alpha) acts on [this gene product] [ELM, PhosphoSite; PMID 28031292]
2. Signalling regulators without a cited paper, each activates [this gene product]: ACVR1, BMPR1B [Wang]; AKT1 [PhosphoNetworks, Wang]
3. Phosphorylation at Ser247 by CSNK2A1 [PhosphoSite]
4. Phosphorylation at Ser250 by CSNK2A1 [PhosphoSite]
5. Phosphorylation at Ser264 by CSNK2A1 [PhosphoSite]
6. Binding partners, no direction known: SMAD4 [HPRD, SPIKE; PMID 15231748, 16189514]; UBC [HINT, InnateDB, Lit-BM-17; PMID 15936278, 19285159]; UBQLN1 [DOMINO, HPRD, SPIKE; PMID 17082820]

Intercellular roles and location: intracellular

Target: DNAJB2
Identifier: P25686
Protein name: DnaJ homolog subfamily B member 2